# PyrR regulon

Organism: Mycobacterium tuberculosis H37Rv
Source: RegPrecise 3
Regulator type: RNA regulatory element
Size: 1 genes in 1 operons
Method: comparative genomics reconstruction; positions are relative to the first gene's start codon

Regulated operons:
- pyrR. Element: CATCCTTTAACGATC... at -51 (score 31.9). Genes: pyrR (Rv1379): Uracil phosphoribosyltransferase (EC 2.4.2.9) / Pyrimidine operon regulatory protein PyrR.

Biological process: Pyrimidine metabolism
Effector: PyrR
Regulator family: RF00515
Regulog: PyrR - Mycobacteriaceae
